Relations of Homo sapiens LINC00115 in Comparative Toxicogenomics Database, through Pathway Commons

LINC00115 is affected by Lactic Acid [PMID 30851411]; N,N-diethyl-m-toluamide [PMID 28991164]; benzo[a]pyrene [PMID 26238291]; fipronil [PMID 28991164]; hydrogen peroxide [PMID 20044591]; methylmercury chloride [PMID 28001369]; silicon dioxide [PMID 25895662]; thimerosal [PMID 27188386]; valproic acid [PMID 29154799].